Subunit: CYFIP1
Organism: Homo sapiens

Complexes listed under this subunit:
- ABI3-WAVE2-CYFIP1 complex: CYFIP1, ABI3, WASF2 [CORUM; PMID 28978070]